OptFlux repository model iYali4: Purine metabolism
Organism: Yarrowia lipolytica CLIB122
86 reactions and 55 genes.

- 8-amino-7-oxononanoate_C9H17NO3 + S-adenosyl-L-methionine_C15H22N6O5S <-> 7,8-diaminononanoate_C9H20N2O2 + S-adenosyl-4-methylthio-2-oxobutanoate_C15H19N5O6S in the cytoplasm. adenosylmethionine-8-amino-7-oxononanoate transaminase (EC 2.6.1.62), encoded by YALI0A08734g or YALI0C05709g.
- ATP_C10H16N5O13P3 -> 3',5'-cyclic AMP_C10H12N5O6P + diphosphate_H4O7P2 in the cytoplasm. adenylate cyclase (EC 4.6.1.1), encoded by YALI0B18759g.
- H2O_H2O + 3',5'-cyclic AMP_C10H12N5O6P -> H+_p+1 + AMP_C10H14N5O7P in the cytoplasm. 3',5'-cyclic-nucleotide phosphodiesterase (EC 3.1.4.17), encoded by YALI0E32527g or YALI0A08041g.
- H+_p+1 + H2O_H2O + AMP_C10H14N5O7P -> ammonium_H3N + IMP_C10H13N4O8P in the cytoplasm. adenosine monophosphate deaminase (EC 3.5.4.6), encoded by YALI0E11495g.
- H2O_H2O + IMP_C10H13N4O8P -> phosphate_H3O4P + inosine_C10H12N4O5 in the cytoplasm. 5'-nucleotidase (IMP) (EC 3.1.3.5), encoded by YALI0E11913g.
- phosphate_H3O4P + inosine_C10H12N4O5 <-> hypoxanthine_C5H4N4O + alpha-D-ribose 1-phosphate_C5H11O8P in the cytoplasm. inosine phosphorylase (EC 2.4.2.1), encoded by YALI0F30129g.
- PRPP_C5H8O14P3 + hypoxanthine_C5H4N4O -> IMP_C10H13N4O8P + diphosphate_H4O7P2 in the cytoplasm. hypoxanthine phosphoribosyltransferase (Hypoxanthine) (EC 2.4.2.8), encoded by YALI0E16753g.
- IMP_C10H13N4O8P + GTP_C10H16N5O14P3 + L-aspartate_C4H7NO4 -> 2 H+_p+1 + phosphate_H3O4P + adenylo-succinate_C14H14N5O11P + GDP_C10H15N5O11P2 in the cytoplasm. adenylosuccinate synthase (EC 6.3.4.4), encoded by YALI0E28963g.
- H2O_H2O + allantoin_C4H6N4O3 <-> H+_p+1 + allantoate_C4H8N4O4 in the cytoplasm. allantoinase (EC 3.5.2.5), encoded by YALI0F23243g.
- H2O_H2O + P(1),P(4)-bis(5'-adenosyl) tetraphosphate <-> 2 H+_p+1 + 2 ADP_C10H15N5O10P2 in the cytoplasm. Ap4A hydrolase (EC 3.6.1.41), encoded by YALI0E32736g.
- H+_p+1 + ATP_C10H16N5O13P3 + ADP_C10H15N5O10P2 -> phosphate_H3O4P + P(1),P(4)-bis(5'-adenosyl) tetraphosphate in the cytoplasm. ATP adenylyltransferase (EC 2.7.7.53), encoded by YALI0F30349g.
- phosphate_H3O4P + adenosine_C10H13N5O4 <-> adenine_C5H5N5 + alpha-D-ribose 1-phosphate_C5H11O8P in the cytoplasm. purine-nucleoside phosphorylase (adenosine) (EC 2.4.2.1), encoded by YALI0F30129g.
- adenine_C5H5N5 + PRPP_C5H8O14P3 -> AMP_C10H14N5O7P + diphosphate_H4O7P2 in the cytoplasm. adenine phosphoribosyltransferase (EC 2.4.2.7), encoded by YALI0D05797g.
- AMP_C10H14N5O7P + ATP_C10H16N5O13P3 -> 2 ADP_C10H15N5O10P2 in the cytoplasm. adenylate kinase (EC 2.7.4.3), encoded by YALI0B00704g.
- H+_p+1 + ADP_C10H15N5O10P2 + GTP_C10H16N5O14P3 -> phosphate_H3O4P + P1-(5'-adenosyl),P4-(5'-guanosyl) tetraphosphate in the cytoplasm. ATP adenylyltransferase, encoded by YALI0F30349g.
- phosphate_H3O4P + 2'-deoxyadenosine_C10H13N5O3 <-> adenine_C5H5N5 + 2-deoxy-D-ribofuranose 1-phosphate in the cytoplasm. purine-nucleoside phosphorylase (deoxyadenosine) (EC 2.4.2.1), encoded by YALI0F30129g.
- phosphate_H3O4P + 2'-deoxyguanosine_C10H13N5O4 <-> 2-deoxy-D-ribofuranose 1-phosphate + guanine_C5H5N5O in the cytoplasm. purine-nucleoside phosphorylase (deoxyguanosine) (EC 2.4.2.1), encoded by YALI0F30129g.
- phosphate_H3O4P + 2'-deoxyinosine_C10H12N4O4 <-> 2-deoxy-D-ribofuranose 1-phosphate + hypoxanthine_C5H4N4O in the cytoplasm. purine-nucleoside phosphorylase (deoxyinosine) (EC 2.4.2.1), encoded by YALI0F30129g.
- H+_p+1 + H2O_H2O + guanine_C5H5N5O -> ammonium_H3N + 9H-xanthine_C5H4N4O2 in the cytoplasm. guanine deaminase (EC 3.5.4.3), encoded by YALI0E25740g.
- phosphate_H3O4P + xanthosine_C10H12N4O6 <-> 9H-xanthine_C5H4N4O2 + alpha-D-ribose 1-phosphate_C5H11O8P in the cytoplasm. purine-nucleoside phosphorylase (xanthosine) (EC 2.4.2.1), encoded by YALI0F30129g.
- PRPP_C5H8O14P3 + 9H-xanthine_C5H4N4O2 -> diphosphate_H4O7P2 + xanthosine-5-phosphate_C10H11N4O9P in the cytoplasm. xanthine phosphoribosyltransferase (EC 2.4.2.8), encoded by YALI0E16753g.
- H2O_H2O + L-glutamine_C5H10N2O3 + ATP_C10H16N5O13P3 + xanthosine-5-phosphate_C10H11N4O9P -> 2 H+_p+1 + L-glutamate_C5H9NO4 + AMP_C10H14N5O7P + GMP_C10H14N5O8P + diphosphate_H4O7P2 in the cytoplasm. GMP synthase (EC 6.3.5.2), encoded by YALI0B16104g.
- H+_p+1 + GTP_C10H16N5O14P3 + GDP_C10H15N5O11P2 -> phosphate_H3O4P + P(1),P(4)-bis(5'-guanosyl) tetraphosphate in the cytoplasm. ATP adenylyltransferase, encoded by YALI0F30349g.
- phosphate_H3O4P + guanosine_C10H13N5O5 <-> guanine_C5H5N5O + alpha-D-ribose 1-phosphate_C5H11O8P in the cytoplasm. guanosine phosphorylase (EC 2.4.2.1), encoded by YALI0F30129g.
- PRPP_C5H8O14P3 + guanine_C5H5N5O -> GMP_C10H14N5O8P + diphosphate_H4O7P2 in the cytoplasm. guanine phosphoribosyltransferase (EC 2.4.2.7), encoded by YALI0E16753g.
- GMP_C10H14N5O8P + ATP_C10H16N5O13P3 -> ADP_C10H15N5O10P2 + GDP_C10H15N5O11P2 in the cytoplasm. guanylate kinase (EC 2.7.4.8), encoded by YALI0C16434g.
- ATP_C10H16N5O13P3 + dGMP_C10H14N5O7P <-> ADP_C10H15N5O10P2 + dGDP_C10H15N5O10P2 in the cytoplasm. deoxyguanylate kinase (dGMP:ATP) (EC 2.7.4.8), encoded by YALI0C16434g.
- H2O_H2O + ADP_C10H15N5O10P2 -> H+_p+1 + phosphate_H3O4P + AMP_C10H14N5O7P in the cytoplasm. nucleoside diphosphatase (EC 3.6.1.5), encoded by YALI0C19712g.
- adenylo-succinate_C14H14N5O11P <-> AMP_C10H14N5O7P + fumarate_C4H4O4 in the cytoplasm. adenylosuccinate lyase (EC 4.3.2.2), encoded by YALI0B17402g.
- H2O_H2O + AMP_C10H14N5O7P -> phosphate_H3O4P + adenosine_C10H13N5O4 in the cytoplasm. 5'-nucleotidase (AMP) (EC 3.1.3.5), encoded by YALI0A08217g or YALI0C19866g.
- ATP_C10H16N5O13P3 + adenosine_C10H13N5O4 -> H+_p+1 + AMP_C10H14N5O7P + ADP_C10H15N5O10P2 in the cytoplasm. adenosine kinase (EC 2.7.1.20), encoded by YALI0F23463g.
- ATP_C10H16N5O13P3 + dIDP <-> ADP_C10H15N5O10P2 + dITP in the cytoplasm. nucleoside diphosphate kinase (EC 2.7.4.6), encoded by YALI0F09229g.
- ADP_C10H15N5O10P2 + TRX1_C6H9NO2S2R2 -> H2O_H2O + dADP_C10H15N5O9P2 + TRX1-disulphide in the cytoplasm. ribonucleotide reductase (EC 1.17.4.1), encoded by YALI0D03333g or YALI0F31735g or YALI0B03630g.
- H2O_H2O + 3',5'-cyclic dAMP_C10H12N5O5P -> H+_p+1 + dAMP_C10H14N5O6P in the cytoplasm. 3',5'-cyclic-nucleotide phosphodiesterase (EC 3.1.4.17), encoded by YALI0A08041g.
- H2O_H2O + dAMP_C10H14N5O6P -> phosphate_H3O4P + 2'-deoxyadenosine_C10H13N5O3 in the cytoplasm. 5'-nucleotidase (dAMP) (EC 3.1.3.5), encoded by YALI0A08217g or YALI0C19866g.
- dAMP_C10H14N5O6P + ATP_C10H16N5O13P3 <-> ADP_C10H15N5O10P2 + dADP_C10H15N5O9P2 in the cytoplasm. deoxyadenylate kinase (EC 2.7.4.3), encoded by YALI0F09339g.
- GMP_C10H14N5O8P + dATP_C10H16N5O12P3 <-> GDP_C10H15N5O11P2 + dADP_C10H15N5O9P2 in the cytoplasm. guanylate kinase (GMP:dATP) (EC 2.7.4.8), encoded by YALI0C16434g.
- H2O_H2O + GDP_C10H15N5O11P2 -> H+_p+1 + phosphate_H3O4P + GMP_C10H14N5O8P in the cytoplasm. nucleoside diphosphatase (EC 3.6.1.5), encoded by YALI0C19712g.
- H2O_H2O + GMP_C10H14N5O8P -> phosphate_H3O4P + guanosine_C10H13N5O5 in the cytoplasm. 5'-nucleotidase (GMP) (EC 3.1.3.5), encoded by YALI0A08217g or YALI0C19866g.
- guanosine_C10H13N5O5 -> D-ribose_C5H10O5 + guanine_C5H5N5O in the cytoplasm. gnnuc (EC 3.2.2.1), encoded by YALI0F03597g.
- ATP_C10H16N5O13P3 + GDP_C10H15N5O11P2 -> ADP_C10H15N5O10P2 + GTP_C10H16N5O14P3 in the cytoplasm. nucleoside diphosphate kinase (EC 2.7.4.6), encoded by YALI0F09229g.
- H2O_H2O + GTP_C10H16N5O14P3 -> H+_p+1 + phosphate_H3O4P + GDP_C10H15N5O11P2 in the cytoplasm. nucleoside triphosphatase (EC 3.6.1.5), encoded by YALI0C19712g.
- GDP_C10H15N5O11P2 + TRX1_C6H9NO2S2R2 -> H2O_H2O + dGDP_C10H15N5O10P2 + TRX1-disulphide in the cytoplasm. ribonucleotide reductase (EC 1.17.4.1), encoded by YALI0D03333g or YALI0F31735g or YALI0B03630g.
- H2O_H2O + 3',5'-cyclic IMP_C10H11N4O7P -> H+_p+1 + IMP_C10H13N4O8P in the cytoplasm. 3',5'-cyclic-nucleotide phosphodiesterase (EC 3.1.4.17), encoded by YALI0A08041g.
- H2O_H2O + IMP_C10H13N4O8P + NAD_C21H27N7O14P2 -> H+_p+1 + NADH_C21H29N7O14P2 + xanthosine-5-phosphate_C10H11N4O9P in the cytoplasm. IMP dehydrogenase (EC 1.1.1.205), encoded by YALI0D21530g.
- H2O_H2O + xanthosine-5-phosphate_C10H11N4O9P -> phosphate_H3O4P + xanthosine_C10H12N4O6 in the cytoplasm. 5'-nucleotidase (XMP) (EC 3.1.3.5), encoded by YALI0A08217g or YALI0C19866g.
- phosphoribosyl-formamido-carboxamide_C10H13N4O9P <-> H2O_H2O + IMP_C10H13N4O8P in the cytoplasm. inosine monophosphate cyclohydrolase (EC 3.5.4.10), encoded by YALI0D24409g.
- H2O_H2O + 3',5'-cyclic GMP_C10H12N5O7P -> H+_p+1 + GMP_C10H14N5O8P in the cytoplasm. 3',5'-cyclic-nucleotide phosphodiesterase (EC 3.1.4.17), encoded by YALI0A08041g.
- H2O_H2O + 3',5'-cyclic CMP_C9H12N3O7P -> H+_p+1 + CMP_C9H14N3O8P in the cytoplasm. 3',5'-cyclic-nucleotide phosphodiesterase (EC 3.1.4.17), encoded by YALI0A08041g.
- H2O_H2O + L-glutamine_C5H10N2O3 + ATP_C10H16N5O13P3 + 5'-phosphoribosyl-N-formylglycineamide_C8H13N2O9P -> H+_p+1 + phosphate_H3O4P + L-glutamate_C5H9NO4 + ADP_C10H15N5O10P2 + 5'-phosphoribosyl-N-formylglycineamidine_C8H15N3O8P in the cytoplasm. 5'-phosphoribosylformyl glycinamidine synthetase (EC 6.3.5.3), encoded by YALI0F30019g.
- ATP_C10H16N5O13P3 + 5'-phosphoribosyl-N-formylglycineamidine_C8H15N3O8P -> 2 H+_p+1 + phosphate_H3O4P + ADP_C10H15N5O10P2 + 5'-phosphoribosyl-5-aminoimidazole_C8H13N3O7P in the cytoplasm. phopshoribosylaminoimidazole synthetase (EC 6.3.3.1), encoded by YALI0F21010g.
- H2O_H2O + carbon dioxide_CO2 + ATP_C10H16N5O13P3 + 5'-phosphoribosyl-5-aminoimidazole_C8H13N3O7P -> H+_p+1 + phosphate_H3O4P + ADP_C10H15N5O10P2 + phosphoribosyl-carboxy-aminoimidazole_C9H11N3O9P in the cytoplasm. phosphoribosylaminoimidazole-carboxylase (EC 4.1.1.21), encoded by YALI0B23188g.
- ATP_C10H16N5O13P3 + L-aspartate_C4H7NO4 + phosphoribosyl-carboxy-aminoimidazole_C9H11N3O9P -> H+_p+1 + phosphate_H3O4P + ADP_C10H15N5O10P2 + 5'-phosphoribosyl-4-(N-succinocarboxamide)-5-aminoimidazole_C13H15N4O12P in the cytoplasm. phosphoribosyl amino imidazolesuccinocarbozamide synthetase (EC 6.3.2.6), encoded by YALI0E33033g.
- 5'-phosphoribosyl-4-(N-succinocarboxamide)-5-aminoimidazole_C13H15N4O12P -> AICAR_C9H13N4O8P + fumarate_C4H4O4 in the cytoplasm. adenylosuccinate lyase (AICAR) (EC 4.3.2.2), encoded by YALI0B17402g.
- AICAR_C9H13N4O8P + 10-formyl-THF_C20H21N7O7 <-> THF_C19H23N7O6 + phosphoribosyl-formamido-carboxamide_C10H13N4O9P in the cytoplasm. phosphoribosylaminoimidazolecarboxamide formyltransferase (EC 2.1.2.3), encoded by YALI0D24409g.
- H2O_H2O + allantoate_C4H8N4O4 <-> urea_CH4N2O + ureidoglycolic acid_C3H6N2O4 in the cytoplasm. allantoate amidinohydrolase (EC 3.5.3.4), encoded by YALI0D18337g.
- ureidoglycolic acid_C3H6N2O4 -> glyoxylate_C2H2O3 + urea_CH4N2O in the cytoplasm. ureidoglycolate hydrolase (EC 3.5.3.19), encoded by YALI0F06710g.
- H2O_H2O + IDP_C10H14N4O11P2 -> H+_p+1 + phosphate_H3O4P + IMP_C10H13N4O8P in the cytoplasm. nucleoside diphosphatase (EC 3.6.1.5), encoded by YALI0C19712g.
- H2O_H2O + ITP_C10H15N4O14P3 -> H+_p+1 + phosphate_H3O4P + IDP_C10H14N4O11P2 in the cytoplasm. nucleoside triphosphatase (EC 3.6.1.5), encoded by YALI0C19712g.
- ATP_C10H16N5O13P3 + IDP_C10H14N4O11P2 -> ADP_C10H15N5O10P2 + ITP_C10H15N4O14P3 in the cytoplasm. nucleoside diphosphate kinase (EC 2.7.4.6), encoded by YALI0F09229g.
- H2O_H2O + ITP_C10H15N4O14P3 -> H+_p+1 + IMP_C10H13N4O8P + diphosphate_H4O7P2 in the cytoplasm. Inosine 5'-triphosphate pyrophosphohydrolase (EC 3.6.1.19), encoded by YALI0B22924g.
- H2O_H2O + L-glutamine_C5H10N2O3 + PRPP_C5H8O14P3 -> L-glutamate_C5H9NO4 + diphosphate_H4O7P2 + 5-phosphoribosylamine_C5H11NO7P in the cytoplasm. phosphoribosylpyrophosphate amidotransferase (EC 2.4.2.14), encoded by YALI0B15304g.
- ATP_C10H16N5O13P3 + L-glycine_C2H5NO2 + 5-phosphoribosylamine_C5H11NO7P -> H+_p+1 + phosphate_H3O4P + ADP_C10H15N5O10P2 + 5-phospho-ribosyl-glycineamide_C7H14N2O8P in the cytoplasm. phosphoribosylglycinamidine synthetase (EC 6.3.4.13), encoded by YALI0F21010g.
- 10-formyl-THF_C20H21N7O7 + 5-phospho-ribosyl-glycineamide_C7H14N2O8P -> H+_p+1 + 5'-phosphoribosyl-N-formylglycineamide_C8H13N2O9P + THF_C19H23N7O6 in the cytoplasm. glycinamide ribotide transformylase (EC 2.1.2.2), encoded by YALI0D03069g.
- formate_CH2O2 + ATP_C10H16N5O13P3 + 5-phospho-ribosyl-glycineamide_C7H14N2O8P -> phosphate_H3O4P + ADP_C10H15N5O10P2 + 5'-phosphoribosyl-N-formylglycineamide_C8H13N2O9P in the cytoplasm. glycinamide ribonucleotide transformylase (EC 2.1.2.-), encoded by YALI0B23188g.
- H2O_H2O + dGMP_C10H14N5O7P -> phosphate_H3O4P + 2'-deoxyguanosine_C10H13N5O4 in the cytoplasm. 5'-nucleotidase (dGMP) (EC 3.1.3.5), encoded by YALI0A08217g or YALI0C19866g.
- H2O_H2O + ADP-ribose_C15H21N5O14P2 -> 2 H+_p+1 + AMP_C10H14N5O7P + ribose-5-phosphate_C5H11O8P in the cytoplasm. ADP-ribose ribophosphohydrolase (EC 3.6.1.13), encoded by YALI0F26125g.
- alpha-D-ribose 1-phosphate_C5H11O8P <-> ribose-5-phosphate_C5H11O8P in the cytoplasm. phosphopentomutase (EC 5.4.2.2), encoded by YALI0E02244g or YALI0E02090g.
- ATP_C10H16N5O13P3 + ribose-5-phosphate_C5H11O8P -> H+_p+1 + AMP_C10H14N5O7P + PRPP_C5H8O14P3 in the cytoplasm. phosphoribosylpyrophosphate synthetase (EC 2.7.6.1), encoded by (YALI0B00836g and YALI0E32351g) or (YALI0B00836g and YALI0F25047g).
- H2O_H2O + GTP_C10H16N5O14P3 -> H+_p+1 + GMP_C10H14N5O8P + diphosphate_H4O7P2 in the cytoplasm. GTP diphosphohydrolase (diphosphate-forming); (EC 3.6.1.19), encoded by YALI0B22924g.
- H2O_H2O + GTP_C10H16N5O14P3 -> H+_p+1 + 3',5'-cyclic GMP_C10H12N5O7P + diphosphate_H4O7P2 in the cytoplasm. GTP diphosphate-lyase (cyclizing; 3',5'-cyclic-GMP-forming) (EC 4.6.1.1), encoded by YALI0B18759g.
- H2O_H2O + dGTP_C10H16N5O13P3 -> H+_p+1 + diphosphate_H4O7P2 + dGMP_C10H14N5O7P in the cytoplasm. 2'-Deoxyguanosine 5'-triphosphate diphosphohydrolase (EC 3.6.1.19), encoded by YALI0B22924g.
- H2O_H2O + dITP -> H+_p+1 + diphosphate_H4O7P2 + 2'-deoxyinosine-5-phosphate in the cytoplasm. 2'-Deoxyinosine-5'-triphosphate pyrophosphohydrolase (EC 3.6.1.19), encoded by YALI0B22924g.
- H2O_H2O + NAD_C21H27N7O14P2 + 9H-xanthine_C5H4N4O2 -> H+_p+1 + NADH_C21H29N7O14P2 + urate in the cytoplasm. xanthine dehydrogenase (EC 1.17.1.4), encoded by YALI0A06974g.
- H2O_H2O + oxygen_O2 + urate -> hydrogen peroxide_H2O2 + 5-hydroxyisourate in the cytoplasm. urate oxidase (EC 1.7.3.3), encoded by YALI0F09251g.
- H2O_H2O + 5-hydroxyisourate -> OHCU in the cytoplasm. hydroxyisourate hydrolase (EC 3.5.2.17), encoded by YALI0F22605g.
- OHCU <-> carbon dioxide_CO2 + allantoin_C4H6N4O3 in the cytoplasm. OHCU decarboxylase (EC 4.1.1.97), encoded by YALI0A01111g.
- ATP_C10H16N5O13P3 + dGDP_C10H15N5O10P2 -> ADP_C10H15N5O10P2 + dGTP_C10H16N5O13P3 in the cytoplasm. nucleoside diphosphate kinase (EC 2.7.4.6), encoded by YALI0F09229g.
- GTP_C10H16N5O14P3 + TRX1_C6H9NO2S2R2 -> H2O_H2O + TRX1-disulphide + dGTP_C10H16N5O13P3 in the cytoplasm. ribonucleoside-triphosphate reductase (GTP) (EC 1.17.4.2), encoded by YALI0F01496g.
- ATP_C10H16N5O13P3 + dADP_C10H15N5O9P2 -> ADP_C10H15N5O10P2 + dATP_C10H16N5O12P3 in the cytoplasm. nucleoside diphosphate kinase (EC 2.7.4.6), encoded by YALI0F09229g.
- ATP_C10H16N5O13P3 + AMP_C10H14N5O7P -> 2 ADP_C10H15N5O10P2 in the mitochondrion. adenylate kinase (EC 2.7.4.3), encoded by YALI0F26521g.
- AMP_C10H14N5O7P + GTP_C10H16N5O14P3 <-> ADP_C10H15N5O10P2 + GDP_C10H15N5O11P2 in the mitochondrion. adenylate kinase (GTP), encoded by YALI0F26521g.
- H2O_H2O + NAD_C21H27N7O14P2 -> H+_p+1 + ADP-ribose_C15H21N5O14P2 + nicotinamide_C6H6N2O in the nucleus. NAD nucleosidase nuclear (EC 3.2.2.5), encoded by YALI0D20724g or YALI0D02145g or YALI0F11583g.
- phosphate_H3O4P + adenosine_C10H13N5O4 <-> adenine_C5H5N5 + alpha-D-ribose 1-phosphate_C5H11O8P in the mitochondrion. purine-nucleoside phosphorylase (adenosine) (EC 2.4.2.1), encoded by YALI0F30129g.
- phosphate_H3O4P + guanosine_C10H13N5O5 <-> alpha-D-ribose 1-phosphate_C5H11O8P + guanine_C5H5N5O in the mitochondrion. guanosine phosphorylase (EC 2.4.2.1), encoded by YALI0F30129g.
- ATP_C10H16N5O13P3 + TRX1_C6H9NO2S2R2 -> H2O_H2O + dATP_C10H16N5O12P3 + TRX1-disulphide in the cytoplasm. ribonucleoside-triphosphate reductase (ATP) (EC 1.17.4.2), encoded by YALI0F01496g.